Convergent Biochemical Pathways for Xanthine Alkaloid Production in Plants Evolved from Ancestral Enzymes with Different Catalytic Properties
Convergent Biochemical Pathways for Xanthine Alkaloid Production in Plants Evolved from Ancestral Enzymes with Different Catalytic Properties. Andrew J. O’Donnell, et al. Mol Biol Evol. 2021 Jul;38(7):2704-2714. PMC8233510, F1

The xanthine alkaloid biosynthetic network in plants potentially includes 12 unique paths leading from XR and xanthine to caffeine. Ring nitrogen atoms are numbered on X and XR to show that the order in which N1, N3, and N7 are methylated differs between each pathway. Several of these appear to be utilized across angiosperms. Dotted arrows show the presumed pathway through which the majority of flux is achieved in Coffea using XMT-type enzymes and Camellia using CS-type enzymes. Dashed arrows show the presumed network utilized by Citrus which uses XMT-type enzymes. Solid thick and thin lines show the common pathway hypothesized for Paullinia and Theobroma, respectively, although the final step to CF from TB is unclear for the latter. Both Paullinia and Theobroma utilize CS-type enzymes to catalyze the reactions shown. Enzyme names are provided next to reactions they catalyze. Distinct structure colors are kept consistent with subsequent figures.
